EC 5.3.1.9: glucose-6-phosphate isomerase (part 2 of 2)

Other names: D-glucose-6-phosphate ketol-isomerase; hexose monophosphate isomerase; hexosephosphate isomerase; oxoisomerase; phosphoglucoisomerase; phosphoglucose isomerase; phosphohexoisomerase; phosphohexomutase; phosphohexose isomerase; phosphosaccharomutase
Class: Isomerases (EC 5.-.-.-) > Intramolecular oxidoreductases (EC 5.3.-.-) > Interconverting aldoses and ketoses (EC 5.3.1.-)
Reaction catalysed:
- alpha-D-glucose 6-phosphate = beta-D-fructose 6-phosphate
Rhea reactions: alpha-D-glucose 6-phosphate = beta-D-fructose 6-phosphate (RHEA:11816); alpha-D-fructose 6-phosphate = beta-D-fructose 6-phosphate (RHEA:85579)
Comments:
- The enzyme from yeast catalyzes the reversible conversion specifically between the alpha-D-glucose 6-phosphate and beta-D-fructofuranose 6-phosphate.
- The enzyme also catalyzes the anomerization of both D-hexose 6-phosphates.
Cofactors recorded on its proteins: Fe cation (6)
Pathways recorded on its proteins:
- Carbohydrate degradation; glycolysis; D-glyceraldehyde 3-phosphate and glycerone phosphate from D-glucose (633)
- Carbohydrate biosynthesis; gluconeogenesis (576)

- Leptospira interrogans serogroup Icterohaemorrhagiae serovar copenhageni (strain Fiocruz L1-130): pgi (Q72MT7)
- Leptothrix cholodnii (strain ATCC 51168 / LMG 8142 / SP-6) (Leptothrix discophora (strain SP-6)): pgi (B1Y2Y7)
- Leuconostoc citreum (strain KM20): pgi (B1MX40)
- Leuconostoc mesenteroides subsp. mesenteroides (strain ATCC 8293 / DSM 20343 / BCRC 11652 / CCM 1803 / JCM 6124 / NCDO 523 / NBRC 100496 / NCIMB 8023 / NCTC 12954 / NRRL B-1118 / 37Y): pgi (Q03Z94)
- Levilactobacillus brevis (strain ATCC 367 / BCRC 12310 / CIP 105137 / JCM 1170 / LMG 11437 / NCIMB 947 / NCTC 947) (Lactobacillus brevis): pgi (Q03QV7)
- Ligilactobacillus salivarius (strain UCC118) (Lactobacillus salivarius): pgi (Q1WUR2)
- Limosilactobacillus fermentum (Lactobacillus fermentum): pgi (Q83XM3)
- Limosilactobacillus reuteri (strain DSM 20016) (Lactobacillus reuteri): pgi (A5VIL5)
- Limosilactobacillus reuteri subsp. reuteri (strain JCM 1112) (Lactobacillus reuteri): pgi (B2G649)
- Listeria innocua serovar 6a (strain ATCC BAA-680 / CLIP 11262): pgi (Q928R6)
- Listeria monocytogenes serotype 4b (strain F2365): pgi (Q71X61)
- Listeria monocytogenes serovar 1/2a (strain ATCC BAA-679 / EGD-e): pgi (Q8Y4R7)
- Listeria welshimeri serovar 6b (strain ATCC 35897 / DSM 20650 / CCUG 15529 / CIP 8149 / NCTC 11857 / SLCC 5334 / V8): pgi (A0AL52)
- Macaca fascicularis (Crab-eating macaque) (Cynomolgus monkey): GPI (Q4R591)
- Magnetococcus marinus (strain ATCC BAA-1437 / JCM 17883 / MC-1): pgi (A0L900)
- Malacoplasma penetrans (strain HF-2) (Mycoplasma penetrans): pgi (Q8EVU1)
- Mannheimia succiniciproducens (strain KCTC 0769BP / MBEL55E): pgi (Q65TC2)
- Marinomonas sp. (strain MWYL1): pgi (A6W2I5)
- Mesomycoplasma hyopneumoniae (strain 232) (Mycoplasma hyopneumoniae): pgi (Q600A8)
- Mesomycoplasma hyopneumoniae (strain 7448) (Mycoplasma hyopneumoniae): pgi (Q4A7J2)
- Mesomycoplasma hyopneumoniae (strain J / ATCC 25934 / NCTC 10110) (Mycoplasma hyopneumoniae): pgi (Q4A9F3)
- Mesoplasma florum (strain ATCC 33453 / NBRC 100688 / NCTC 11704 / L1) (Acholeplasma florum): pgi (Q6F1L2)
- Mesorhizobium japonicum (strain LMG 29417 / CECT 9101 / MAFF 303099) (Mesorhizobium loti (strain MAFF 303099)): pgi (Q98BV5)
- Methanocaldococcus jannaschii (strain ATCC 43067 / DSM 2661 / JAL-1 / JCM 10045 / NBRC 100440) (Methanococcus jannaschii): pgi (Q59000)
- Methanococcus maripaludis (strain DSM 14266 / JCM 13030 / NBRC 101832 / S2 / LL): pgi (Q6LXQ4)
- Methylibium petroleiphilum (strain ATCC BAA-1232 / LMG 22953 / PM1): pgi (A2SKF8)
- Methylobacillus flagellatus (strain ATCC 51484 / DSM 6875 / VKM B-1610 / KT): pgi (Q1H1P4)
- Methylocella silvestris (strain DSM 15510 / CIP 108128 / LMG 27833 / NCIMB 13906 / BL2): pgi (B8ENL8)
- Methylococcus capsulatus (strain ATCC 33009 / NCIMB 11132 / Bath): pgi (Q609I7)
- Microcystis aeruginosa (strain NIES-843 / IAM M-2473): pgi (B0JVE7)
- Mus musculus (Mouse): Gpi (P06745)
- Mycobacterium avium (strain 104): pgi (A0QBN4)
- Mycobacterium bovis (strain ATCC BAA-935 / AF2122/97): pgi (P64193)
- Mycobacterium bovis (strain BCG / Pasteur 1173P2): pgi (A1KH80)
- Mycobacterium bovis (strain BCG / Tokyo 172 / ATCC 35737 / TMC 1019): pgi (C1ALT2)
- Mycobacterium leprae (strain Br4923): pgi (B8ZTZ5)
- Mycobacterium leprae (strain TN): pgi (Q9CD75)
- Mycobacterium marinum (strain ATCC BAA-535 / M): pgi (B2HED8)
- Mycobacterium tuberculosis (strain ATCC 25177 / H37Ra): pgi (A5U0Y6)
- Mycobacterium tuberculosis (strain ATCC 25618 / H37Rv): pgi (P9WN69)
- Mycobacterium tuberculosis (strain CDC 1551 / Oshkosh): pgi (P9WN68)
- Mycobacterium ulcerans (strain Agy99): pgi (A0PVN7)
- Mycolicibacterium gilvum (strain PYR-GCK) (Mycobacterium gilvum (strain PYR-GCK)): pgi (A4T6W8)
- Mycolicibacterium paratuberculosis (strain ATCC BAA-968 / K-10) (Mycobacterium paratuberculosis): pgi (Q742E4)
- Mycolicibacterium smegmatis (Mycobacterium smegmatis): pgi (P96803)
- Mycolicibacterium smegmatis (strain ATCC 700084 / mc(2)155) (Mycobacterium smegmatis): pgi (A0R3N9)
- Mycolicibacterium vanbaalenii (strain DSM 7251 / JCM 13017 / BCRC 16820 / KCTC 9966 / NRRL B-24157 / PYR-1) (Mycobacterium vanbaalenii): pgi (A1TEQ0)
- Mycoplasma capricolum subsp. capricolum (strain California kid / ATCC 27343 / NCTC 10154): pgi (Q2SS24)
- Mycoplasma mobile (strain ATCC 43663 / 163K / NCTC 11711) (Mesomycoplasma mobile): pgi (Q6KH90)
- Mycoplasma mycoides subsp. mycoides SC (strain CCUG 32753 / NCTC 10114 / PG1): pgi (Q6MTA3)
- Mycoplasmoides gallisepticum (strain R(low / passage 15 / clone 2)) (Mycoplasma gallisepticum): pgi (Q9KX58)
- Mycoplasmoides genitalium (strain ATCC 33530 / DSM 19775 / NCTC 10195 / G37) (Mycoplasma genitalium): pgi (P47357)
- Mycoplasmoides pneumoniae (strain ATCC 29342 / M129 / Subtype 1) (Mycoplasma pneumoniae): pgi (P78033)
- Mycoplasmopsis pulmonis (strain UAB CTIP) (Mycoplasma pulmonis): pgi (Q98R79)
- Mycoplasmopsis synoviae (strain 53) (Mycoplasma synoviae): pgi (Q4A5S9)
- Myxococcus xanthus (strain DK1622): pgi (Q1CX51)
- Natronomonas pharaonis (strain ATCC 35678 / DSM 2160 / CIP 103997 / JCM 8858 / NBRC 14720 / NCIMB 2260 / Gabara) (Halobacterium pharaonis): pgi (Q3IMS0)
- Neisseria gonorrhoeae (strain ATCC 700825 / FA 1090): pgi1 (Q5F8P8), pgi2 (Q5F694)
- Neisseria meningitidis serogroup A / serotype 4A (strain DSM 15465 / Z2491): pgi1 (Q9JTW1), pgi2 (Q9JSS6)
- Neisseria meningitidis serogroup B (strain ATCC BAA-335 / MC58): pgi1 (Q9JYX3), pgi2 (Q9K153)
- Neurospora crassa (strain ATCC 24698 / 74-OR23-1A / CBS 708.71 / DSM 1257 / FGSC 987): pgi-1 (Q7S986)
- Nitrosococcus oceani (strain ATCC 19707 / BCRC 17464 / JCM 30415 / NCIMB 11848 / C-107): pgi (Q3JCN1)
- Nitrosomonas europaea (strain ATCC 19718 / CIP 103999 / KCTC 2705 / NBRC 14298): pgi (Q82SP4)
- Nitrosospira multiformis (strain ATCC 25196 / NCIMB 11849 / C 71): pgi (Q2YBU4)
- Nocardia farcinica (strain IFM 10152): pgi (Q5YPP1)
- Nostoc punctiforme (strain ATCC 29133 / PCC 73102): pgi (B2J5F1)
- Nostoc sp. (strain PCC 7120 / SAG 25.82 / UTEX 2576): pgi (Q8YY05)
- Novosphingobium aromaticivorans (strain ATCC 700278 / DSM 12444 / CCUG 56034 / CIP 105152 / NBRC 16084 / F199): pgi (Q2G7C4)
- Oceanobacillus iheyensis (strain DSM 14371 / CIP 107618 / JCM 11309 / KCTC 3954 / HTE831): pgi (Q8ENY8)
- Oenococcus oeni (strain ATCC BAA-331 / PSU-1): pgi (Q04G44)
- Oenothera sinuata var. hirsuta (Mexican evening primrose) (Oenothera mexicana): PGIC (P54243)
- Onion yellows phytoplasma (strain OY-M): pgi (Q6YQU0)
- Oryctolagus cuniculus (Rabbit): GPI (Q9N1E2)
- Oryza sativa subsp. japonica (Rice): Os03g0776000 (P42862), Os06g0256500 (P42863)
- Parabacteroides distasonis (strain ATCC 8503 / DSM 20701 / CIP 104284 / JCM 5825 / NCTC 11152): pgi (A6L8C4)
- Paraburkholderia phymatum (strain DSM 17167 / CIP 108236 / LMG 21445 / STM815) (Burkholderia phymatum): pgi (B2JGM3)
- Paraburkholderia phytofirmans (strain DSM 17436 / LMG 22146 / PsJN) (Burkholderia phytofirmans): pgi (B2T411)
- Paraburkholderia xenovorans (strain LB400): pgi (Q13Z07)
- Paramagnetospirillum magneticum (strain ATCC 700264 / AMB-1) (Magnetospirillum magneticum): pgi (Q2VYV7)
- Parasynechococcus marenigrum (strain WH8102): pgi (Q7U6T0)
- Pasteurella multocida (strain Pm70): pgi (Q9CNL2)
- Pectobacterium atrosepticum (strain SCRI 1043 / ATCC BAA-672) (Erwinia carotovora subsp. atroseptica): pgi (Q6D022)
- Pectobacterium carotovorum subsp. carotovorum (strain PC1): pgi (C6DFP4)
- Pediococcus pentosaceus (strain ATCC 25745 / CCUG 21536 / LMG 10740 / 183-1w): pgi (Q03EI3)
- Phocaeicola vulgatus (strain ATCC 8482 / DSM 1447 / JCM 5826 / CCUG 4940 / NBRC 14291 / NCTC 11154) (Bacteroides vulgatus): pgi (A6L7P7)
- Photobacterium profundum (strain SS9): pgi (Q6LM51)
- Photorhabdus laumondii subsp. laumondii (strain DSM 15139 / CIP 105565 / TT01) (Photorhabdus luminescens subsp. laumondii): pgi (Q7MZB4)
- Plasmodium falciparum: GGI.R1 (P18240)
- Polaromonas naphthalenivorans (strain CJ2): pgi (A1VJZ6)
- Pongo abelii (Sumatran orangutan) (Pongo pygmaeus abelii): GPI (Q5R4E3)
- Porphyromonas gingivalis (strain ATCC BAA-308 / W83): pgi (Q7MUV9)
- Prochlorococcus marinus (strain AS9601): pgi (A2BR44)
- Prochlorococcus marinus (strain MIT 9211): pgi (A9BAE3)
- Prochlorococcus marinus (strain MIT 9215): pgi (A8G4T6)
- Prochlorococcus marinus (strain MIT 9301): pgi (A3PCW7)
- Prochlorococcus marinus (strain MIT 9312): pgi (Q31AX5)
- Prochlorococcus marinus (strain MIT 9313): pgi (Q7V7M6)
- Prochlorococcus marinus (strain MIT 9515): pgi (A2BWL8)
- Prochlorococcus marinus (strain NATL1A): pgi (A2C241)
- Prochlorococcus marinus (strain NATL2A): pgi (Q46L16)
- Prochlorococcus marinus (strain SARG / CCMP1375 / SS120): pgi (Q7VBZ6)
- Prochlorococcus marinus subsp. pastoris (strain CCMP1986 / NIES-2087 / MED4): pgi (Q7V1I1)
- Proteus mirabilis (strain HI4320): pgi (B4EYR8)
- Protochlamydia amoebophila (strain UWE25): pgi (Q6MD44)
- Pseudoalteromonas atlantica (strain T6c / ATCC BAA-1087): pgi (Q15PR3)
- Pseudoalteromonas translucida (strain TAC 125): pgi (Q3IKH4)
- Pseudomonas aeruginosa (strain ATCC 15692 / DSM 22644 / CIP 104116 / JCM 14847 / LMG 12228 / 1C / PRS 101 / PAO1): pgi (Q9HV67)
- Pseudomonas aeruginosa (strain LESB58): pgi (B7V1E4)
- Pseudomonas aeruginosa (strain UCBPP-PA14): pgi (Q02FU0)
- Pseudomonas entomophila (strain DSM 28517 / CCUG 61470 / CECT 7985 / L48): pgi (Q1I4P0)
- Pseudomonas fluorescens: pgi (Q848I4)
- Pseudomonas fluorescens (strain ATCC BAA-477 / NRRL B-23932 / Pf-5): pgi (Q4K5Y1)
- Pseudomonas fluorescens (strain Pf0-1): pgi (Q3K6Q4)
- Pseudomonas fluorescens (strain SBW25): pgi (C3K249)
- Pseudomonas paraeruginosa (strain DSM 24068 / PA7) (Pseudomonas aeruginosa (strain PA7)): pgi (A6VCI8)
- Pseudomonas putida (strain ATCC 47054 / DSM 6125 / CFBP 8728 / NCIMB 11950 / KT2440): pgi1 (Q88LW9), pgi2 (Q88DW7)
- Pseudomonas putida (strain ATCC 700007 / DSM 6899 / JCM 31910 / BCRC 17059 / LMG 24140 / F1): pgi (A5W976)
- Pseudomonas putida (strain GB-1): pgi (B0KHW6)
- Pseudomonas putida (strain W619): pgi (B1J2C0)
- Pseudomonas savastanoi pv. phaseolicola (strain 1448A / Race 6) (Pseudomonas syringae pv. phaseolicola (strain 1448A / Race 6)): pgi (Q48N88)
- Pseudomonas syringae pv. syringae (strain B728a): pgi (Q4ZY88)
- Pseudomonas syringae pv. tomato (strain ATCC BAA-871 / DC3000): pgi (Q888Q7)
- Psychrobacter arcticus (strain DSM 17307 / VKM B-2377 / 273-4): pgi (Q4FVH5)
- Psychrobacter cryohalolentis (strain ATCC BAA-1226 / DSM 17306 / VKM B-2378 / K5): pgi (Q1QEK1)
- Psychromonas ingrahamii (strain DSM 17664 / CCUG 51855 / 37): pgi (A1SRS5)
- Pyrobaculum aerophilum (strain ATCC 51768 / DSM 7523 / JCM 9630 / CIP 104966 / NBRC 100827 / IM2): pgi/pmi (Q8ZWV0)
- Pyrobaculum calidifontis (strain DSM 21063 / JCM 11548 / VA1): Pcal_0606 (A3MTR6)
- Pyrococcus abyssi (strain GE5 / Orsay): pgiA (Q9UXW3)
- Pyrococcus furiosus (strain ATCC 43587 / DSM 3638 / JCM 8422 / Vc1): pgiA (P83194)
- Pyrococcus horikoshii (strain ATCC 700860 / DSM 12428 / JCM 9974 / NBRC 100139 / OT-3): pgiA (O59618)
- Ralstonia nicotianae (strain ATCC BAA-1114 / GMI1000) (Ralstonia solanacearum): pgi (Q8XYN9)
- Ralstonia pickettii (strain 12J): pgi (B2UF65)
- Rattus norvegicus (Rat): Gpi (Q6P6V0)
- Rhizobium etli (strain ATCC 51251 / DSM 11541 / JCM 21823 / NBRC 15573 / CFN 42): pgi (Q2KCY8)
- Rhizobium etli (strain CIAT 652): pgi (B3Q0A9)
- Rhizobium johnstonii (strain DSM 114642 / LMG 32736 / 3841) (Rhizobium leguminosarum bv. viciae): pgi (Q1MM06)
- Rhizobium leguminosarum bv. trifolii (strain WSM2304): pgi (B5ZNS9)
- Rhizobium meliloti (strain 1021) (Ensifer meliloti) (Sinorhizobium meliloti): pgiA1 (Q92MQ8), pgiA2 (Q92UI1), pgi (Q92SC4)
- Rhizobium rhizogenes (strain K84 / ATCC BAA-868) (Agrobacterium radiobacter): pgi (B9J8H9)
- Rhizorhabdus wittichii (strain DSM 6014 / CCUG 31198 / JCM 15750 / NBRC 105917 / EY 4224 / RW1) (Sphingomonas wittichii): pgi (A5V9W3)
- Rhodococcus jostii (strain RHA1): pgi1 (Q0S539), pgi2 (Q0RVH6), pgi3 (Q0RV72), pgi4 (Q0RUR2)
- Rhodococcus opacus (strain B4): pgi (C1AWW0)
- Rhodospirillum rubrum (strain ATCC 11170 / ATH 1.1.1 / DSM 467 / LMG 4362 / NCIMB 8255 / S1): pgi (Q2RQ51)
- Rippkaea orientalis (strain PCC 8801 / RF-1) (Cyanothece sp. (strain PCC 8801)): pgi (B7JUF5)
- Roseiflexus castenholzii (strain DSM 13941 / HLO8): pgi (A7NH85)
- Roseiflexus sp. (strain RS-1): pgi (A5V1D8)
- Roseobacter denitrificans (strain ATCC 33942 / OCh 114) (Erythrobacter sp. (strain OCh 114)) (Roseobacter denitrificans): pgi (Q165T7)
- Rubrobacter xylanophilus (strain DSM 9941 / JCM 11954 / NBRC 16129 / PRD-1): pgi (Q1ASN4)
- Ruegeria pomeroyi (strain ATCC 700808 / DSM 15171 / DSS-3) (Silicibacter pomeroyi): pgi (Q5LRS9)
- Ruegeria sp. (strain TM1040) (Silicibacter sp.): pgi (Q1GJQ5)
- Saccharomyces cerevisiae (strain ATCC 204508 / S288c) (Baker's yeast): PGI1 (P12709)
- Saccharophagus degradans (strain 2-40 / ATCC 43961 / DSM 17024): pgi (Q21M11)
- Salmonella agona (strain SL483): pgi (B5F1P0)
- Salmonella arizonae (strain ATCC BAA-731 / CDC346-86 / RSK2980): pgi (A9MHA7)
- Salmonella choleraesuis (strain SC-B67): pgi (Q57H06)
- Salmonella dublin (strain CT_02021853): pgi (B5FQP5)
- Salmonella enteritidis PT4 (strain P125109): pgi (B5QYI4)
- Salmonella gallinarum (strain 287/91 / NCTC 13346): pgi (B5R7S0)
- Salmonella heidelberg (strain SL476): pgi (B4TDK4)
- Salmonella newport (strain SL254): pgi (B4T1R5)
- Salmonella paratyphi A (strain AKU_12601): pgi (B5BJU4)
- Salmonella paratyphi A (strain ATCC 9150 / SARB42): pgi (Q5PL07)
- Salmonella paratyphi B (strain ATCC BAA-1250 / SPB7): pgi (A9N1J6)
- Salmonella paratyphi C (strain RKS4594): pgi (C0Q4C6)
- Salmonella schwarzengrund (strain CVM19633): pgi (B4TQN8)
- Salmonella typhi: pgi (Q8Z1U7)
- Salmonella typhimurium (strain LT2 / SGSC1412 / ATCC 700720): pgi (Q8ZKI4)
- Schizosaccharomyces pombe (strain 972 / ATCC 24843) (Fission yeast): pgi1 (P78917)
- Serratia proteamaculans (strain 568): pgi (A8GKD1)
- Shewanella amazonensis (strain ATCC BAA-1098 / SB2B): pgi (A1S413)
- Shewanella baltica (strain OS155 / ATCC BAA-1091): pgi (A3D1F4)
- Shewanella baltica (strain OS185): pgi (A6WKC3)
- Shewanella baltica (strain OS195): pgi (A9L4T5)
- Shewanella baltica (strain OS223): pgi (B8EFD8)
- Shewanella denitrificans (strain OS217 / ATCC BAA-1090 / DSM 15013): pgi (Q12KL2)
- Shewanella frigidimarina (strain NCIMB 400): pgi (Q07Z24)
- Shewanella halifaxensis (strain HAW-EB4): pgi (B0TJ99)
- Shewanella loihica (strain ATCC BAA-1088 / PV-4): pgi (A3QBW1)
- Shewanella oneidensis (strain ATCC 700550 / JCM 31522 / CIP 106686 / LMG 19005 / NCIMB 14063 / MR-1): pgi (Q8EBH1)
- Shewanella pealeana (strain ATCC 700345 / ANG-SQ1): pgi (A8H1G3)
- Shewanella piezotolerans (strain WP3 / JCM 13877): pgi (B8CSD4)
- Shewanella putrefaciens (strain CN-32 / ATCC BAA-453): pgi (A4Y493)
- Shewanella sediminis (strain HAW-EB3): pgi (A8FSH2)
- Shewanella sp. (strain ANA-3): pgi (A0L003)
- Shewanella sp. (strain MR-4): pgi (Q0HFX8)
- Shewanella sp. (strain MR-7): pgi (Q0HS71)
- Shewanella sp. (strain W3-18-1): pgi (A1RMN7)
- Shewanella woodyi (strain ATCC 51908 / MS32): pgi (B1KIS3)
- Shigella boydii serotype 18 (strain CDC 3083-94 / BS512): pgi (B2TX50)
- Shigella boydii serotype 4 (strain Sb227): pgi (Q31TX1)
- Shigella dysenteriae serotype 1 (strain Sd197): pgi (Q328X7)
- Shigella flexneri: pgi (Q83IN9)
- Shigella flexneri serotype 5b (strain 8401): pgi (Q0SXP3)
- Shigella sonnei (strain Ss046): pgi (Q3YUW0)
- Shouchella clausii (strain KSM-K16) (Alkalihalobacillus clausii): pgi (Q5WDX0)
- Sinorhizobium medicae (strain WSM419) (Ensifer medicae): pgi (A6U5N9), pgiA (A6UCB5)
- Sodalis glossinidius (strain morsitans): pgi (Q2NR04)
- Solidesulfovibrio magneticus (strain ATCC 700980 / DSM 13731 / RS-1) (Desulfovibrio magneticus): pgi (C4XST3)
- Sphingopyxis alaskensis (strain DSM 13593 / LMG 18877 / RB2256) (Sphingomonas alaskensis): pgi (Q1GTU1)
- Spinacia oleracea (Spinach): PGIC (O82059)
- Staphylococcus aureus (strain COL): pgi (Q5HHC2)
- Staphylococcus aureus (strain MRSA252): pgi (Q6GIC6)
- Staphylococcus aureus (strain MSSA476): pgi (Q6GAW4)
- Staphylococcus aureus (strain MW2): pgi (Q8NXF1)
- Staphylococcus aureus (strain Mu3 / ATCC 700698): pgi (A7X0H6)
- Staphylococcus aureus (strain Mu50 / ATCC 700699): pgi (P64194)
- Staphylococcus aureus (strain N315): pgi (P99078)
- Staphylococcus aureus (strain NCTC 8325 / PS 47): pgi (Q2FZU0)
- Staphylococcus aureus (strain Newman): pgi (A6QFH3)
- Staphylococcus aureus (strain USA300): pgi (Q2FIB3)
- Staphylococcus aureus (strain bovine RF122 / ET3-1): pgi (Q2YWS3)
- Staphylococcus epidermidis (strain ATCC 12228 / FDA PCI 1200): pgi (Q8CT80)
- Staphylococcus epidermidis (strain ATCC 35984 / DSM 28319 / BCRC 17069 / CCUG 31568 / BM 3577 / RP62A): pgi (Q5HQJ9)
- Staphylococcus haemolyticus (strain JCSC1435): pgi (Q4L4X8)
- Staphylococcus saprophyticus subsp. saprophyticus (strain ATCC 15305 / DSM 20229 / NCIMB 8711 / NCTC 7292 / S-41): pgi (Q49WA1)
- Stenotrophomonas maltophilia (strain K279a): pgi (B2FL71)
- Stenotrophomonas maltophilia (strain R551-3): pgi (B4SRY7)
- Streptococcus agalactiae serotype III (strain NEM316): pgi (P64195)
- Streptococcus agalactiae serotype Ia (strain ATCC 27591 / A909 / CDC SS700): pgi (Q3K2Y2)
- Streptococcus agalactiae serotype V (strain ATCC BAA-611 / 2603 V/R): pgi (P64196)
- Streptococcus equi subsp. zooepidemicus (strain MGCS10565): pgi (B4U0D8)
- Streptococcus gordonii (strain Challis / ATCC 35105 / BCRC 15272 / CH1 / DL1 / V288): pgi (A8AUL5)
- Streptococcus mutans serotype c (strain ATCC 700610 / UA159): pgi (Q9X670)
- Streptococcus pneumoniae (strain ATCC BAA-255 / R6): pgi (Q8DN74)
- Streptococcus pneumoniae (strain CGSP14): pgi (B2IMZ0)
- Streptococcus pneumoniae (strain Hungary19A-6): pgi (B1I9D8)
- Streptococcus pneumoniae serotype 19F (strain G54): pgi (B5E379)
- Streptococcus pneumoniae serotype 2 (strain D39 / NCTC 7466): pgi (Q04IA2)
- Streptococcus pneumoniae serotype 4 (strain ATCC BAA-334 / TIGR4): pgi (Q97NG0)
- Streptococcus pyogenes serotype M1: pgi (Q9A1L1)
- Streptococcus pyogenes serotype M12 (strain MGAS2096): pgi (Q1JDQ8)
- Streptococcus pyogenes serotype M12 (strain MGAS9429): pgi (Q1JNM4)
- Streptococcus pyogenes serotype M18 (strain MGAS8232): pgi (Q8P2R3)
- Streptococcus pyogenes serotype M2 (strain MGAS10270): pgi (Q1JIS1)
- Streptococcus pyogenes serotype M28 (strain MGAS6180): pgi (Q48VF9)
- Streptococcus pyogenes serotype M3 (strain ATCC BAA-595 / MGAS315): pgi (P0DB24)
- Streptococcus pyogenes serotype M3 (strain SSI-1): pgi (P0DB25)
- Streptococcus pyogenes serotype M4 (strain MGAS10750): pgi (Q1J8N2)
- Streptococcus pyogenes serotype M49 (strain NZ131): pgi (B5XJM0)
- Streptococcus pyogenes serotype M5 (strain Manfredo): pgi (A2RCD9)
- Streptococcus pyogenes serotype M6 (strain ATCC BAA-946 / MGAS10394): pgi (Q5XE09)
- Streptococcus thermophilus (strain ATCC BAA-250 / LMG 18311): pgi (Q8VVB7)
- Streptococcus thermophilus (strain ATCC BAA-491 / LMD-9): pgi (Q03ML5)
- Streptococcus thermophilus (strain CNRZ 1066): pgi (Q5M1N9)
- Streptomyces avermitilis (strain ATCC 31267 / DSM 46492 / JCM 5070 / NBRC 14893 / NCIMB 12804 / NRRL 8165 / MA-4680): pgi1 (Q82M90), pgi2 (Q829V7)
- Streptomyces coelicolor (strain ATCC BAA-471 / A3(2) / M145): pgi1 (O88015), pgi2 (Q9Z523)
- Streptomyces griseus subsp. griseus (strain JCM 4626 / CBS 651.72 / NBRC 13350 / KCC S-0626 / ISP 5235): pgi (B1W0Z7)
- Stutzerimonas stutzeri (strain A1501) (Pseudomonas stutzeri): pgi (A4VPM9)
- Sus scrofa (Pig): GPI (P08059)
- Symbiobacterium thermophilum (strain DSM 24528 / JCM 14929 / IAM 14863 / T): pgi (Q67QQ0)
- Synechococcus elongatus (strain ATCC 33912 / PCC 7942 / FACHB-805) (Anacystis nidulans R2): pgi (Q31LL0)
- Synechococcus sp. (strain ATCC 27144 / PCC 6301 / SAUG 1402/1) (Anacystis nidulans): pgi (Q5N0B4)
- Synechococcus sp. (strain CC9605): pgi (Q3AJU7)
- Synechococcus sp. (strain CC9902): pgi (Q3AXV8)
- Synechococcus sp. (strain JA-2-3B'a(2-13)) (Cyanobacteria bacterium Yellowstone B-Prime): pgi (Q2JHU0)
- Synechococcus sp. (strain JA-3-3Ab) (Cyanobacteria bacterium Yellowstone A-Prime): pgi (Q2JX86)
- Synechocystis sp. (strain ATCC 27184 / PCC 6803 / Kazusa): pgi (P52983)
- Syntrophobacter fumaroxidans (strain DSM 10017 / MPOB): pgi (A0LPA9)
- Syntrophotalea carbinolica (strain DSM 2380 / NBRC 103641 / GraBd1) (Pelobacter carbinolicus): pgi (Q3A201)
- Syntrophus aciditrophicus (strain SB): pgi (Q2LRD0)
- Thermoanaerobacter pseudethanolicus (strain ATCC 33223 / 39E) (Clostridium thermohydrosulfuricum): pgi (B0K7V7)
- Thermoanaerobacter sp. (strain X514): pgi (B0K6M6)
- Thermococcus gammatolerans (strain DSM 15229 / JCM 11827 / EJ3): pgiA (C5A5R8)
- Thermococcus kodakarensis (strain ATCC BAA-918 / JCM 12380 / KOD1) (Pyrococcus kodakaraensis (strain KOD1)): pgiA (Q5JE38)
- Thermococcus litoralis: pgiA (P84140)
- Thermococcus onnurineus (strain NA1): pgiA (B6YT45)
- Thermoplasma acidophilum (strain ATCC 25905 / DSM 1728 / JCM 9062 / NBRC 15155 / AMRC-C165): Ta1419 (Q9HIC2)
- Thermoplasma volcanium (strain ATCC 51530 / DSM 4299 / JCM 9571 / NBRC 15438 / GSS1): TV1464 (Q978F3)
- Thermosynechococcus vestitus (strain NIES-2133 / IAM M-273 / BP-1): pgi (Q8DKY2)
- Thermotoga maritima (strain ATCC 43589 / DSM 3109 / JCM 10099 / NBRC 100826 / MSB8): pgi (Q9X1A5)
- Thermus thermophilus (strain ATCC 27634 / DSM 579 / HB8): pgi (Q5SLL6)
- Thermus thermophilus (strain ATCC BAA-163 / DSM 7039 / HB27): pgi (Q72GY6)
- Thiobacillus denitrificans (strain ATCC 25259 / T1): pgi1 (Q3SK65), pgi2 (Q3SH73)
- Tolumonas auensis (strain DSM 9187 / NBRC 110442 / TA 4): pgi (C4L8P1)
- Treponema denticola (strain ATCC 35405 / DSM 14222 / CIP 103919 / JCM 8153 / KCTC 15104): pgi (Q73K18)
- Treponema pallidum (strain DSM 117211 / Nichols): pgi (O83488)
- Treponema pallidum subsp. pallidum (strain SS14): pgi (B2S370)
- Trichormus variabilis (strain ATCC 29413 / PCC 7937) (Anabaena variabilis): pgi (Q3M6S3)
- Trypanosoma brucei brucei: PGI (P13377)
- Vibrio atlanticus (strain LGP32) (Vibrio splendidus (strain Mel32)): pgi (B7VI73)
- Vibrio campbellii (strain ATCC BAA-1116): pgi (A7MSY9)
- Vibrio cholerae serotype O1 (strain ATCC 39315 / El Tor Inaba N16961): pgi (Q9KUY4)
- Vibrio cholerae serotype O1 (strain ATCC 39541 / Classical Ogawa 395 / O395): pgi (A5F3J3)
- Vibrio cholerae serotype O1 (strain M66-2): pgi (C3LRA6)
- Vibrio parahaemolyticus serotype O3:K6 (strain RIMD 2210633): pgi (Q87L81)
- Vibrio vulnificus (strain CMCP6): pgi (Q8DCK7)
- Vibrio vulnificus (strain YJ016): pgi (Q7MH97)
- Wigglesworthia glossinidia brevipalpis: pgi (Q8D1V8)
- Xanthobacter versatilis: pgi (A7IEQ6)
- Xanthomonas campestris pv. campestris (strain 8004): pgi (Q4UTV8)
- Xanthomonas campestris pv. campestris (strain ATCC 33913 / DSM 3586 / NCPPB 528 / LMG 568 / P 25): pgi (Q8P9S7)
- Xanthomonas campestris pv. campestris (strain B100): pgi (B0RTT8)
- Xanthomonas citri (Xanthomonas campestris pv. citri): pgi (P0A0T1)
- Xanthomonas citri pv. citri (strain 306): pgi (P0A0T0)
- Xanthomonas euvesicatoria pv. vesicatoria (strain 85-10) (Xanthomonas campestris pv. vesicatoria): pgi (Q3BUL3)
- Xanthomonas oryzae pv. oryzae (strain KACC10331 / KXO85): pgi (Q5H0A7)
- Xanthomonas oryzae pv. oryzae (strain MAFF 311018): pgi (Q2P380)
- Xanthomonas oryzae pv. oryzae (strain PXO99A): pgi (B2SJM1)
- Xylella fastidiosa (strain 9a5c): pgi (Q9PGR6)
- Xylella fastidiosa (strain M12): pgi (B0U1Q5)
- Xylella fastidiosa (strain M23): pgi (B2I723)
- Xylella fastidiosa (strain Temecula1 / ATCC 700964): pgi (Q87EV7)
- Yersinia enterocolitica serotype O:8 / biotype 1B (strain NCTC 13174 / 8081): pgi (A1JRV9)
- Yersinia pestis: pgi (Q8ZAS2)
- Yersinia pestis (strain Pestoides F): pgi (A4TH39)
- Yersinia pestis bv. Antiqua (strain Angola): pgi (A9R536)
- Yersinia pestis bv. Antiqua (strain Antiqua): pgi (Q1CC27)
- Yersinia pestis bv. Antiqua (strain Nepal516): pgi (Q1CNS4)
- Yersinia pseudotuberculosis serotype I (strain IP32953): pgi (Q664W9)
- Yersinia pseudotuberculosis serotype IB (strain PB1/+): pgi (B2K4Y6)
- Yersinia pseudotuberculosis serotype O:1b (strain IP 31758): pgi (A7FDG8)
- Yersinia pseudotuberculosis serotype O:3 (strain YPIII): pgi (B1JJM7)
- Zea mays (Maize): PHI1 (P49105)
- Zymomonas mobilis subsp. mobilis (strain ATCC 31821 / ZM4 / CP4): pgi (P28718)
